adenosine deoxyribonucleotides de novo biosynthesis II

Source: MetaCyc pathway diagram

Identifier: PWY-7220

Processes:
1. ADP + a reduced NrdH glutaredoxin-like protein => dADP + H2O + an oxidized NrdH glutaredoxin-like protein
   catalysed by: ribonucleoside-diphosphate reductase 2 (NrdF, NrdE)
2. a reduced thioredoxin + ADP => an oxidized thioredoxin + dADP + H2O
   catalysed by: ribonucleoside-diphosphate reductase (AT3G23580, AT2G21790); RDPR-I (NrdB, NrdA); ribonucleoside-diphosphate reductase (ribonucleoside-diphosphate reductase, small subunit R4, ribonucleoside-diphosphate reductase, small subunit R2, ribonucleoside-diphosphate reductase, large subunit R1)
3. ATP + dADP => dATP + ADP
   catalysed by: AT4G09320; nucleoside diphosphate kinase (NDK A, NDK B); Ndk; nucleoside diphosphate kinase
4. H+ + formate + ATP => dATP + H2O + CO2
   catalysed by: NrdD (needs or is activated by dGTP) (inhibited by dTTP, dATP)
